Ascaroside biosynthesis
Caenorhabditis elegans pathway, WikiPathways WP2224
Classified as: ascaroside biosynthetic pathway; lipid metabolic pathway

A proposed role of peroxisomal beta-oxidation enzymes in ascaroside biosynthesis in C. elegans.  Ascarosides are small-molecule pheromones that play a role in dauer formation, mating attraction, and social feeding behaviors.

Steps of the pathway:
- very long chain fatty acids (VLCFAs) -> Short chain ascarosides (dashed line)
- acox-1 (acox-1.1) -> MAOC-1
- MAOC-1 -> DHS-28
- DHS-28 -> DAF-22

Gene products (4): acox-1.1, maoc-1, dhs-28, daf-22

Small molecules: very long chain fatty acids (VLCFAs), Short chain ascarosides

Diagram labels: beta peroxisomal oxidation
References:
- von Reuss SH et al. (2012) Comparative metabolomics reveals biogenesis of ascarosides, a modular library of small-molecule signals in C. elegans. J Am Chem Soc. PMID 22239548